Reaction: Phosphate + Acetyl-CoA <-> Coenzyme A + Acetyl phosphate (SABIO-RK)

Clostridium acetobutylicum: phosphate butyryltransferase (EC 2.3.1.19).
  Phosphate + Acetyl-CoA => Coenzyme A + Acetyl phosphate; pH 8, 30 °C; concentration(Acetyl-CoA) 0.00012 to 0.00061 M, Kd(Acetyl-CoA) 2.8e-05 M, concentration(unknown compound) 1e-05 katal l^-1, concentration(Phosphate) 0.029 to 0.2 M, Km(Phosphate) 0.61 M, Km(Acetyl-CoA) 0.0062 M, Kd(Phosphate) 0.0028 M
Escherichia coli: phosphate acetyltransferase (EC 2.3.1.8), pta (P0A9M8). Source: Functional dissection of Escherichia coli phosphotransacetylase structural domains and analysis of key compounds involved in activity regulation (PMID 20236319).
  Coenzyme A + Acetyl phosphate => Acetyl-CoA + Phosphate; rate law Hill Cooperativity; recombinant; 30 °C; kcat 227.6 ± 9.3 s^-1, Hill coefficient(Coenzyme A) 1.7 ± 0.2, concentration(Acetyl phosphate) 0.01 M, S_half(Coenzyme A) 6.72e-05 ± 5.3e-06 M, Vmax 0.002957 ± 0.0001033 katal g^-1
  Acetyl phosphate + Coenzyme A => Phosphate + Acetyl-CoA; concentration(Acetyl phosphate) 0.01 M, kcat 1.56 ± 0.5 s^-1, Vmax 4.333e-05 ± 6.667e-06 katal g^-1, Km(Coenzyme A) 5.96e-05 ± 3.5e-06 M
  Coenzyme A + Acetyl phosphate => Phosphate + Acetyl-CoA; concentration(Acetyl phosphate) 0.01 M, Vmax 4e-06 ± 8.334e-07 katal g^-1, kcat 0.15 ± 0.03 s^-1, Km(Coenzyme A) 6.23e-05 ± 2.5e-06 M
  Acetyl phosphate + Coenzyme A => Acetyl-CoA + Phosphate; Hill coefficient(Coenzyme A) 1.6 ± 0.1, concentration(Acetyl phosphate) 0.01 M, Vmax 4.333e-05 ± 3.333e-06 katal g^-1, S_half(Coenzyme A) 6.58e-05 ± 2.2e-06 M, kcat 2.16 ± 0.3 s^-1
  Phosphate + Acetyl-CoA => Coenzyme A + Acetyl phosphate; rate law Hill Cooperativity; recombinant; 30 °C; S_half(Acetyl-CoA) 4.49e-05 ± 4.1e-06 M, kcat 29.6 ± 2.3 s^-1, concentration(Phosphate) 0.005 M, Hill coefficient(Acetyl-CoA) 1.3 ± 0.3, Vmax 0.000385 ± 3.5e-05 katal g^-1
  Phosphate + Acetyl-CoA => Coenzyme A + Acetyl phosphate; concentration(Phosphate) 0.005 M, S_half(Acetyl-CoA) 2.85e-05 ± 5.2e-06 M, Hill coefficient(Acetyl-CoA) 2.1 ± 0.4, kcat 0.23 ± 0.1 s^-1, Vmax 6.333e-06 ± 1.667e-06 katal g^-1
  Acetyl-CoA + Phosphate => Coenzyme A + Acetyl phosphate; kcat 0.029 ± 0.01 s^-1, Hill coefficient(Acetyl-CoA) 1.3 ± 0.2, Vmax 8.334e-07 ± 3.333e-07 katal g^-1, S_half(Acetyl-CoA) 3.91e-05 ± 5.5e-06 M, concentration(Phosphate) 0.005 M
  Acetyl-CoA + Phosphate => Coenzyme A + Acetyl phosphate; concentration(Phosphate) 0.005 M, S_half(Acetyl-CoA) 5.83e-05 ± 6.1e-06 M, Vmax 8.5e-06 ± 3.333e-06 katal g^-1, Hill coefficient(Acetyl-CoA) 1.8 ± 0.1, kcat 0.43 ± 0.2 s^-1
  Acetyl phosphate + Coenzyme A => Phosphate + Acetyl-CoA; rate law Michaelis-Menten; recombinant; 30 °C; kcat 227.6 ± 9.3 s^-1, Km(Acetyl phosphate) 0.0009 ± 0.0001 M, concentration(Coenzyme A) 0.0002 M, Vmax 0.002957 ± 0.0001033 katal g^-1
  Phosphate + Acetyl-CoA => Coenzyme A + Acetyl phosphate; rate law Michaelis-Menten; recombinant; 30 °C; Km(Phosphate) 0.0021 ± 0.0002 M, kcat 29.6 ± 2.3 s^-1, Vmax 0.000385 ± 3.5e-05 katal g^-1, concentration(Acetyl-CoA) 0.0001 M
  Coenzyme A + Acetyl phosphate => Acetyl-CoA + Phosphate; concentration(Coenzyme A) 0.00021 M, kcat 1.56 ± 0.5 s^-1, Km(Acetyl phosphate) 0.0017 ± 0.0002 M, Vmax 4.333e-05 ± 6.667e-06 katal g^-1
  Phosphate + Acetyl-CoA => Acetyl phosphate + Coenzyme A; concentration(Acetyl-CoA) 0.0001 M, Km(Phosphate) 0.0015 ± 0.0001 M, kcat 0.23 ± 0.1 s^-1, Vmax 6.333e-06 ± 1.667e-06 katal g^-1
  Coenzyme A + Acetyl phosphate => Phosphate + Acetyl-CoA; kcat 0.15 ± 0.03 s^-1, Vmax 4e-06 ± 8.334e-07 katal g^-1, concentration(Coenzyme A) 0.0002 M, Km(Acetyl phosphate) 0.0024 ± 0.0004 M
  Phosphate + Acetyl-CoA => Coenzyme A + Acetyl phosphate; Km(Phosphate) 0.0019 ± 0.0002 M, Vmax 8.334e-07 ± 3.333e-07 katal g^-1, concentration(Acetyl-CoA) 0.0001 M, kcat 0.029 ± 0.01 s^-1
  Acetyl phosphate + Coenzyme A => Phosphate + Acetyl-CoA; Vmax 4.333e-05 ± 3.333e-06 katal g^-1, kcat 2.16 ± 0.3 s^-1, concentration(Coenzyme A) 0.0002 M, Km(Acetyl phosphate) 0.0011 ± 0.0001 M
  Acetyl-CoA + Phosphate => Acetyl phosphate + Coenzyme A; kcat 0.43 ± 0.2 s^-1, concentration(Acetyl-CoA) 0.0001 M, Km(Phosphate) 0.003 ± 0.0003 M, Vmax 8.5e-06 ± 3.333e-06 katal g^-1
Lactococcus lactis subsp. cremoris: phosphate acetyltransferase (EC 2.3.1.8). Source: Galactose fermentation by Streptococcus lactis and Streptococcus cremoris: pathways, products, and regulation (PMID 6776093).
  Acetyl phosphate + Coenzyme A => Phosphate + Acetyl-CoA; concentration(Acetyl phosphate) 0.002 M, specific enz. activity 2.55e-05 ± 1.5e-05 mol s^-1 g^-1, concentration(Coenzyme A) 5e-05 M
  Coenzyme A + Acetyl phosphate => Acetyl-CoA + Phosphate; specific enz. activity 1.15e-05 ± 1.333e-06 mol s^-1 g^-1, concentration(Acetyl phosphate) 0.002 M, concentration(Coenzyme A) 5e-05 M
Lactococcus lactis subsp. lactis: phosphate acetyltransferase (EC 2.3.1.8). Source: Galactose fermentation by Streptococcus lactis and Streptococcus cremoris: pathways, products, and regulation (PMID 6776093).
  Acetyl phosphate + Coenzyme A => Acetyl-CoA + Phosphate; concentration(Coenzyme A) 5e-05 M, concentration(Acetyl phosphate) 0.002 M, specific enz. activity 8.833e-06 ± 4.167e-06 mol s^-1 g^-1
  Coenzyme A + Acetyl phosphate => Acetyl-CoA + Phosphate; concentration(Coenzyme A) 5e-05 M, concentration(Acetyl phosphate) 0.002 M, specific enz. activity 1.283e-05 ± 2e-06 mol s^-1 g^-1
  Coenzyme A + Acetyl phosphate => Phosphate + Acetyl-CoA; concentration(Coenzyme A) 5e-05 M, concentration(Acetyl phosphate) 0.002 M, specific enz. activity 1.667e-05 ± 4.167e-06 mol s^-1 g^-1
  Acetyl phosphate + Coenzyme A => Phosphate + Acetyl-CoA; concentration(Acetyl phosphate) 0.002 M, concentration(Coenzyme A) 5e-05 M, specific enz. activity 6.667e-06 ± 1.5e-06 mol s^-1 g^-1
Methanosarcina thermophila: phosphate acetyltransferase (EC 2.3.1.8), pta (P38503). Source: Identification of cysteine and arginine residues essential for the phosphotransacetylase from Methanosarcina thermophila (PMID 9401029).
  Acetyl phosphate + Coenzyme A => Phosphate + Acetyl-CoA; rate law Michaelis-Menten; recombinant; pH 7.2, 23 °C; kcat/Km(Coenzyme A) 5.9e+07 M^-1 s^-1, Km(Coenzyme A) 8.9e-05 ± 6e-06 M, kcat 5252 ± 152 s^-1, concentration(unknown compound) 4e-05 to 0.0006 mg/ml, concentration(Acetyl phosphate) 0.002 M
  Coenzyme A + Acetyl phosphate => Acetyl-CoA + Phosphate; rate law Michaelis-Menten; recombinant; pH 7.2, 23 °C; concentration(unknown compound) 4e-05 to 0.0006 mg/ml, kcat 3226 s^-1, kcat/Km(Coenzyme A) 3.6e+07 M^-1 s^-1, Km(Coenzyme A) 9e-05 M, concentration(Acetyl phosphate) 0.002 M
  Acetyl phosphate + Coenzyme A => Phosphate + Acetyl-CoA; concentration(Enzyme) 4e-05 to 0.0006 mg/ml, kcat 89 ± 4 s^-1, kcat/Km(Coenzyme A) 1e+06 M^-1 s^-1, concentration(Acetyl phosphate) 0.002 M, Km(Coenzyme A) 9.3e-05 ± 1e-05 M
  Coenzyme A + Acetyl phosphate => Acetyl-CoA + Phosphate; rate law Michaelis-Menten; recombinant; pH 7.2, 23 °C; concentration(unknown compound) 4e-05 to 0.0006 mg/ml, Km(Acetyl phosphate) 0.00017 M, kcat/Km(Acetyl phosphate) 1.4e+07 M^-1 s^-1, concentration(Coenzyme A) 0.0003 M, kcat 2434 s^-1
  Acetyl phosphate + Coenzyme A => Phosphate + Acetyl-CoA; rate law Michaelis-Menten; recombinant; pH 7.2, 23 °C; Km(Acetyl phosphate) 0.00018 ± 1.1e-05 M, concentration(unknown compound) 4e-05 to 0.0006 mg/ml, kcat 4110 ± 74 s^-1, concentration(Coenzyme A) 0.0003 M, kcat/Km(Acetyl phosphate) 2.3e+07 M^-1 s^-1
  Coenzyme A + Acetyl phosphate => Acetyl-CoA + Phosphate; Km(Acetyl phosphate) 0.000208 ± 2e-05 M, concentration(Enzyme) 4e-05 to 0.0006 mg/ml, kcat 79 ± 2 s^-1, kcat/Km(Acetyl phosphate) 4e+05 M^-1 s^-1, concentration(Coenzyme A) 0.0003 M
  Acetyl phosphate + Coenzyme A => Acetyl-CoA + Phosphate; kcat 4412 ± 146 s^-1, concentration(Enzyme) 4e-05 to 0.0006 mg/ml, Km(Coenzyme A) 7.1e-05 ± 6e-06 M, concentration(Acetyl phosphate) 0.002 M, kcat/Km(Coenzyme A) 6.2e+07 M^-1 s^-1
  Acetyl phosphate + Coenzyme A => Phosphate + Acetyl-CoA; concentration(Acetyl phosphate) 0.002 M, kcat 6004 ± 216 s^-1, kcat/Km(Coenzyme A) 6.4e+07 M^-1 s^-1, Km(Coenzyme A) 9.3e-05 ± 9e-06 M, concentration(Enzyme) 4e-05 to 0.0006 mg/ml
  Acetyl phosphate + Coenzyme A => Acetyl-CoA + Phosphate; kcat 3324 ± 146 s^-1, kcat/Km(Coenzyme A) 3.6e+07 M^-1 s^-1, concentration(Enzyme) 4e-05 to 0.0006 mg/ml, Km(Coenzyme A) 9.2e-05 ± 1e-05 M, concentration(Acetyl phosphate) 0.002 M
  Acetyl phosphate + Coenzyme A => Acetyl-CoA + Phosphate; kcat 3595 ± 137 s^-1, concentration(Enzyme) 4e-05 to 0.0006 mg/ml, concentration(Acetyl phosphate) 0.002 M, Km(Coenzyme A) 7.8e-05 ± 8e-06 M, kcat/Km(Coenzyme A) 4.6e+07 M^-1 s^-1
  Coenzyme A + Acetyl phosphate => Acetyl-CoA + Phosphate; Km(Coenzyme A) 8.6e-05 ± 9e-06 M, kcat 3217 ± 106 s^-1, concentration(Acetyl phosphate) 0.002 M, concentration(Enzyme) 4e-05 to 0.0006 mg/ml, kcat/Km(Coenzyme A) 3.7e+07 M^-1 s^-1
  Coenzyme A + Acetyl phosphate => Phosphate + Acetyl-CoA; concentration(Acetyl phosphate) 0.002 M, kcat/Km(Coenzyme A) 3e+06 M^-1 s^-1, concentration(Enzyme) 4e-05 to 0.0006 mg/ml, Km(Coenzyme A) 7.3e-05 ± 8e-06 M, kcat 198 ± 8 s^-1
  Acetyl phosphate + Coenzyme A => Phosphate + Acetyl-CoA; concentration(Acetyl phosphate) 0.002 M, concentration(Enzyme) 4e-05 to 0.0006 mg/ml, kcat/Km(Coenzyme A) 6e+06 M^-1 s^-1, Km(Coenzyme A) 0.000253 ± 5e-05 M, kcat 1559 ± 181 s^-1
  Acetyl phosphate + Coenzyme A => Acetyl-CoA + Phosphate; concentration(Acetyl phosphate) 0.002 M, concentration(Enzyme) 4e-05 to 0.0006 mg/ml, kcat/Km(Coenzyme A) 2e+06 M^-1 s^-1, kcat 1474 ± 332 s^-1, Km(Coenzyme A) 0.000747 ± 0.000257 M
  Coenzyme A + Acetyl phosphate => Acetyl-CoA + Phosphate; concentration(Enzyme) 4e-05 to 0.0006 mg/ml, Km(Coenzyme A) 0.001694 ± 0.000442 M, kcat 2736 ± 610 s^-1, kcat/Km(Coenzyme A) 2e+06 M^-1 s^-1, concentration(Acetyl phosphate) 0.002 M
  Coenzyme A + Acetyl phosphate => Acetyl-CoA + Phosphate; Km(Coenzyme A) 3.4e-05 ± 4e-06 M, concentration(Enzyme) 4e-05 to 0.0006 mg/ml, kcat 357 ± 11 s^-1, kcat/Km(Coenzyme A) 1e+07 M^-1 s^-1, concentration(Acetyl phosphate) 0.002 M
  Acetyl phosphate + Coenzyme A => Phosphate + Acetyl-CoA; kcat/Km(Coenzyme A) 2e+06 M^-1 s^-1, Km(Coenzyme A) 3.7e-05 ± 3e-06 M, concentration(Coenzyme A) 0.0003 M, kcat 85 ± 2 s^-1, concentration(Acetyl phosphate) 0.002 M, concentration(Enzyme) 4e-05 to 0.0006 mg/ml
  Acetyl phosphate + Coenzyme A => Acetyl-CoA + Phosphate; concentration(Enzyme) 4e-05 to 0.0006 mg/ml, concentration(Coenzyme A) 0.0003 M, kcat 3980 ± 215 s^-1, kcat/Km(Acetyl phosphate) 2.1e+07 M^-1 s^-1, Km(Acetyl phosphate) 0.000191 ± 3.6e-05 M
  Acetyl phosphate + Coenzyme A => Phosphate + Acetyl-CoA; Km(Acetyl phosphate) 0.000187 ± 2.2e-05 M, concentration(Coenzyme A) 0.0003 M, kcat 5694 ± 228 s^-1, kcat/Km(Acetyl phosphate) 3e+07 M^-1 s^-1, concentration(Enzyme) 4e-05 to 0.0006 mg/ml
  Coenzyme A + Acetyl phosphate => Phosphate + Acetyl-CoA; concentration(Enzyme) 4e-05 to 0.0006 mg/ml, concentration(Coenzyme A) 0.0003 M, kcat 2669 ± 77 s^-1, kcat/Km(Acetyl phosphate) 1.4e+07 M^-1 s^-1, Km(Acetyl phosphate) 0.000189 ± 1.9e-05 M
  Coenzyme A + Acetyl phosphate => Acetyl-CoA + Phosphate; kcat 3453 ± 121 s^-1, concentration(Enzyme) 4e-05 to 0.0006 mg/ml, Km(Acetyl phosphate) 0.00023 ± 2.2e-05 M, concentration(Coenzyme A) 0.0003 M, kcat/Km(Acetyl phosphate) 1.5e+07 M^-1 s^-1
  Acetyl phosphate + Coenzyme A => Acetyl-CoA + Phosphate; kcat/Km(Acetyl phosphate) 1.2e+07 M^-1 s^-1, concentration(Enzyme) 4e-05 to 0.0006 mg/ml, concentration(Coenzyme A) 0.0003 M, Km(Acetyl phosphate) 0.000254 ± 1.8e-05 M, kcat 3095 ± 62 s^-1
  Coenzyme A + Acetyl phosphate => Acetyl-CoA + Phosphate; concentration(Enzyme) 4e-05 to 0.0006 mg/ml, concentration(Coenzyme A) 0.0003 M, kcat/Km(Acetyl phosphate) 8e+05 M^-1 s^-1, Km(Acetyl phosphate) 0.000222 ± 2.4e-05 M, kcat 182 ± 6 s^-1
  Coenzyme A + Acetyl phosphate => Phosphate + Acetyl-CoA; concentration(Enzyme) 4e-05 to 0.0006 mg/ml, kcat 1448 ± 140 s^-1, concentration(Coenzyme A) 0.0003 M, Km(Acetyl phosphate) 0.00132 ± 0.000189 M, kcat/Km(Acetyl phosphate) 1e+06 M^-1 s^-1
  Acetyl phosphate + Coenzyme A => Phosphate + Acetyl-CoA; concentration(Coenzyme A) 0.0003 M, Km(Acetyl phosphate) 4.3e-05 ± 6e-06 M, concentration(Enzyme) 4e-05 to 0.0006 mg/ml, kcat 296 ± 11 s^-1, kcat/Km(Acetyl phosphate) 7e+06 M^-1 s^-1
  Coenzyme A + Acetyl phosphate => Acetyl-CoA + Phosphate; concentration(Enzyme) 4e-05 to 0.0006 mg/ml, kcat/Km(Acetyl phosphate) 1e+07 M^-1 s^-1, concentration(Coenzyme A) 0.0003 M, kcat 749 ± 14 s^-1, Km(Acetyl phosphate) 7.3e-05 ± 6e-06 M
  Coenzyme A + Acetyl phosphate => Phosphate + Acetyl-CoA; kcat/Km(Acetyl phosphate) 2e+06 M^-1 s^-1, kcat 327 ± 6 s^-1, Km(Acetyl phosphate) 0.000166 ± 1.2e-05 M, concentration(Coenzyme A) 0.0003 M, concentration(Enzyme) 4e-05 to 0.0006 mg/ml
  Coenzyme A + Acetyl phosphate => Acetyl-CoA + Phosphate; kcat/Km(Acetyl phosphate) 1e+05 M^-1 s^-1, concentration(Enzyme) 4e-05 to 0.0006 mg/ml, Km(Acetyl phosphate) 0.000775 ± 9.9e-05 M, concentration(Coenzyme A) 0.0003 M, kcat 98 ± 4 s^-1